KATs and HDACs play a role in glucose tolerance and insulin resistance
Role of Protein Lysine Acetylation in the Pathogenesis and Treatment of Obesity and Metabolic Syndrome. Zhaopeng Li, et al. Curr Obes Rep. 2025 Mar 13;14(1). PMC11903573, F3

KATs and HDACs play a role in glucose tolerance and insulin resistance. HDAC3 can contribute to increased insulin sensitivity, decreased hepatic glucose production, and promotion of lipid synthesis and storage within lipid droplets (LDs). By controlling GLUT4 to control glucose uptake, HDAC4 and HDAC5 can have an impact on insulin resistance. A number of cytoplasmic and/or nuclear proteins are reacetylated by HDAC5 and HDAC6, which results in the dysregulation of ICER, poor adipocyte secretion, adipocyte malfunction, and systemic insulin resistance. SIRT1 can control skeletal muscle insulin sensitivity by way of SF1 neurons. SIRT1 can activate the PI3K signaling pathway to improve skeletal muscle insulin sensitivity. By attaching to exosomes and activating the TLR4/NF-B signaling pathway, SIRT1 can reduce insulin sensitivity. Sirt6 has the ability to inhibit IRS1 phosphorylation, which stops cardiomyocytes from developing insulin resistance. SIRT6 promotes mitochondrial health by preventing the generation of ROS and lipid buildup. In cardiomyocytes, SIRT6 can control Foxo1 expression, which in turn controls insulin resistance. HDAC11 deficiency can impact lysophospholipid levels, plasma adiponectin levels, and adiponectin expression, all of which can impair glucose tolerance and insulin resistance. NuA4/Tip60 complex protein loss can result in intracellular insulin buildup and decreased basal insulin production. P300 has the ability to acetylate IRS1/2, block the interaction of insulin receptors with IRS1/2, and sabotage insulin signaling

Text mining of the figure suggests these Homo sapiens genes: HDAC3, HDAC4, HDAC6, SIRT1, SIRT6, HDAC11, SF1, TLR4, IRS1, FOXO1, IRS2
